Diagram outlining the sequential reactions on a SERCA catalytic and transport cycle as explained in the text above
Ca2+/H+ exchange, lumenal Ca2+ release and Ca2+/ATP coupling ratios in the sarcoplasmic reticulum ATPase. Giuseppe Inesi, et al. J Cell Commun Signal. 2014 Mar;8(1):5-11. PMC3972395, Scheme 1

Diagram outlining the sequential reactions on a SERCA catalytic and transport cycle as explained in the text above. The solid lines indicate the optimal pathway of a well coupled ATP utilization and net Ca2+. The dotted lines indicate a short cut of the enyme cycle, whereby ATP utilization is uncoupled from net Ca2+ transport, as explained in the text above
